EC 2.6.1.42: branched-chain-amino-acid transaminase (BRENDA) (part 4 of 12)
Reaction: L-leucine + 2-oxoglutarate = 4-methyl-2-oxopentanoate + L-glutamate

Protein in Escherichia coli: studied in [Rudman 1953, Monnier 1976, Inoue 1988, Kamitori 1989, Kagamiyama 2000, Seo 2012, Seo 2011, Hong 2010]; K-12 [Lee-Peng 1979]; ilvE (P0AB80) [Okada 2001, Goto 2003, Yu 2014, Bezsudnova 2017, Weinhandl 2016]
Reaction and mechanism in Escherichia coli: L-leucine + 2-oxoglutarate = 4-methyl-2-oxopentanoate + L-glutamate (bibi ping-pong mechanism. For good 2-oxoacid substrates, release of 2-oxoglutarate is much slower than release of the product amino acid during the transamination reaction) [Yu 2014]; L-leucine + 2-oxoglutarate = 4-methyl-2-oxopentanoate + L-glutamate (reaction mechanism of aminotransferases via external aldimine, quinonoid intermediate, ketimine, and carbinolamine, overview) [Bezsudnova 2017]
Natural substrates and products in Escherichia coli: L-leucine + 2-oxoglutarate <=> 4-methyl-2-oxopentanoate + L-glutamate [Rudman 1953, Lee-Peng 1979, Inoue 1988, Kamitori 1989, Goto 2003, Weinhandl 2016]; L-valine + 2-oxoglutarate <=> 3-methyl-2-oxobutanoate + L-glutamate [Monnier 1976, Lee-Peng 1979, Inoue 1988, Kamitori 1989, Kagamiyama 2000, Goto 2003]; L-isoleucine + 2-oxoglutarate <=> 3-methyl-2-oxopentanoate + L-glutamate [Lee-Peng 1979, Inoue 1988, Kamitori 1989, Kagamiyama 2000, Goto 2003]; L-leucine + 2-oxoglutarate <=> 4-methyl-2-oxopentanoate + L-glutamate (last step in the biosynthesis of the branched-chain amino acids L-isoleucine, L-valine and L-leucine) [Kagamiyama 2000]
Substrates and products in Escherichia coli: L-isoleucine + 2-oxobutanoate <=> 3-methyl-2-oxopentanoate + 2-aminobutanoate [Rudman 1953]; L-isoleucine + 3-methyl-2-oxobutanoate <=> 3-methyl-2-oxopentanoate + L-valine [Rudman 1953]; L-isoleucine + 3-methylthio-2-oxobutanoate <=> 3-methyl-2-oxopentanoate + 2-amino-3-methylthiobutanoate [Rudman 1953]; L-leucine + 3-methyl-2-oxobutanoate <=> 4-methyl-2-oxopentanoate + L-valine [Rudman 1953]; L-leucine + 3-methyl-2-oxopentanoate <=> 4-methyl-2-oxopentanoate + L-isoleucine [Rudman 1953]; L-methionine + 2-oxoglutarate <=> 4-methylsulfanyl-2-oxobutanoate + L-glutamate [Rudman 1953, Kagamiyama 2000, Bezsudnova 2017]; L-norleucine + 2-oxoglutarate <=> 2-oxohexanoate + L-glutamate [Rudman 1953]; L-norvaline + 2-oxoglutarate <=> 2-oxopentanoate + L-glutamate [Rudman 1953]; L-valine + 2-oxoglutarate <=> 3-methyl-2-oxobutanoate + L-glutamate [Rudman 1953, Bezsudnova 2017]; L-valine + 3-methyl-2-oxopentanoate <=> 3-methyl-2-oxobutanoate + L-isoleucine [Rudman 1953]; L-phenylalanine + 2-oxoglutarate <=> phenylpyruvate + L-glutamate [Monnier 1976, Lee-Peng 1979, Inoue 1988, Kagamiyama 2000, Bezsudnova 2017]; L-tyrosine + 2-oxoglutarate <=> p-hydroxyphenylpyruvate + L-glutamate [Lee-Peng 1979, Inoue 1988]; purified enzyme has no measurable L-aspartate-2-oxoglutarate activity [Lee-Peng 1979]; L-methionine + 2-oxoglutarate -> 4-methylsulfanyl-2-oxobutanoate + L-glutamate [Inoue 1988]; L-tryptophan + 2-oxoglutarate <=> 2-oxo-3-indolylpropanoate + L-glutamate [Inoue 1988, Kagamiyama 2000, Bezsudnova 2017]; L-leucine + 2-oxoglutarate <=> 4-methyl-2-oxopentanoate + L-glutamate [Kagamiyama 2000, Bezsudnova 2017]; L-tyrosine + 2-oxoglutarate -> p-hydroxyphenylpyruvate + L-glutamate [Kagamiyama 2000]; no activity towards L-aspartate [Kagamiyama 2000]; 2-oxo-6-hydroxyhexanoic acid + L-glutamate -> L-6-hydroxynorleucine + 2-oxoglutarate [Seo 2012]; trimethylpyruvate + L-glutamate -> L-tert-leucine + 2-oxoglutarate [Seo 2011, Hong 2010]; 2-(3-hydroxy-1-adamantyl)-2-oxoethanoic acid + L-glutamate -> 3-hydroxyadamantylglycine + 2-oxoglutarate [Hong 2010]; 3-methyl-2-oxobutyric acid + L-glutamate -> L-valine + 2-oxoglutarate [Hong 2010]; 3-methyl-2-oxovaleric acid + L-glutamate -> L-isoleucine + 2-oxoglutarate [Hong 2010]; 4-methyl-2-oxovaleric acid + L-glutamate -> L-leucine + 2-oxoglutarate [Hong 2010]; 2-oxohexanoate + L-glutamate -> L-norleucine + 2-oxoglutarate [Yu 2014]; 2-oxoisocaproate + L-glutamate -> L-leucine + 2-oxoglutarate [Yu 2014]
Substrates and products in Escherichia coli: 2-oxoisovalerate + L-glutamate -> L-valine + 2-oxoglutarate [Yu 2014]; 2-oxovalerate + L-glutamate -> L-norvaline + 2-oxoglutarate [Yu 2014]; 3-methyl-2-oxopentanoate + L-glutamate -> L-isoleucine + 2-oxoglutarate [Yu 2014]; 4,4-dimethyl-2-oxopentanoate + L-glutamate -> L-neopentylglycine + 2-oxoglutarate [Yu 2014]; 2-oxobutyrate + L-glutamate <=> 2-aminobutyrate + 2-oxoglutarate [Bezsudnova 2017]; 2-oxohexanoate + L-glutamate <=> norleucine + 2-oxoglutarate [Bezsudnova 2017]; 2-oxovalerate + L-glutamate <=> norvaline + 2-oxoglutarate [Bezsudnova 2017]; 3-methyl-2-oxopentanoate + L-glutamate <=> L-isoleucine + 2-oxoglutarate (high activity) [Bezsudnova 2017]; 4,4-dimethyl-2-oxovalerate + L-glutamate <=> L-neopentylglycine + 2-oxoglutarate [Bezsudnova 2017]; 4-methyl-2-oxopentanoate + L-glutamate <=> L-leucine + 2-oxoglutarate [Bezsudnova 2017]; L-isoleucine + 2-oxoglutarate <=> 3-methyl-2-oxopentanoate + L-glutamate (high activity) [Bezsudnova 2017]; L-tyrosine + 2-oxoglutarate <=> 4-hydroxyphenylpyruvate + L-glutamate [Bezsudnova 2017]; the substrate preference of 2-oxoacids is 3-methyl-2-oxovalerate (Ile) > 4-methyl-2-oxovalerate (Leu) > 4,4-dimethyl-2-oxovalerate (L-neopentylGly) > 2-oxohexanoate (norLeu) > 3-methyl-2-oxobutanoate (Val) > 2-oxovalerate (norVal) > trimethylpyruvate (L-tert-Leu) > 2-oxobutyrate > pyruvate, and for amino acids it is L-Ile > L-Leu > L-Val > L-Phe > L-Met > L-Tyr > L-Trp [Bezsudnova 2017]; trimethylpyruvate + L-glutamate <=> L-tert-Leu + 2-oxoglutarate [Bezsudnova 2017]
Cofactors in Escherichia coli: pyridoxal 5'-phosphate [Rudman 1953, Inoue 1988, Kagamiyama 2000, Okada 2001, Goto 2003]; pyridoxal 5'-phosphate (PLP, dependent on) [Bezsudnova 2017]; pyridoxal 5'-phosphate (PLP) [Weinhandl 2016]
Inhibitors (-) in Escherichia coli: 2-Ketoglutarate [Seo 2012]; 2-Ketoglutarate (17.5% activity in the presence of 10 mM) [Seo 2011]; 2-oxoglutarate [Hong 2010]; 2-Oxohexanoate (inhibition of transamination by the oxo substrate at below 10 mM) [Bezsudnova 2017]; 4,4-dimethyl-2-oxovalerate (inhibition of transamination by the oxo substrate at below 10 mM) [Bezsudnova 2017]; 4-methyl-2-oxovalerate (inhibition of transamination by the oxo substrate at below 10 mM) [Bezsudnova 2017]; L-glutamate (inhibition of transamination by the oxo substrate at above 200 mM) [Bezsudnova 2017]
KM in Escherichia coli: 0.2 mM for DL-2-oxo-3-methyl-n-pentanoate (pH 8.0, 37°C) [Lee-Peng 1979]; 0.52 mM for L-isoleucine (pH 8.0, 37°C) [Lee-Peng 1979]; 0.56 mM for 2-Oxoisohexanoate (pH 8.0, 37°C) [Lee-Peng 1979]; 0.56 mM for 2-oxoisopentanoate (pH 8.0, 37°C) [Lee-Peng 1979]; 0.58 mM for L-leucine (pH 8.0, 37°C) [Lee-Peng 1979]; 1.28 mM for 2-oxoglutarate (pH 8.0, 37°C) [Lee-Peng 1979]; 3.13 mM for L-valine (pH 8.0, 37°C) [Lee-Peng 1979]; 0.24 mM for 2-oxoglutarate (pH 8.0, 25°C, substrate L-tyrosine) [Inoue 1988, Kagamiyama 2000]; 0.26 mM for 2-oxoglutarate (pH 8.0, 25°C, substrate L-phenylalanine) [Inoue 1988, Kagamiyama 2000]; 0.42 mM for L-isoleucine (pH 8.0, 25°C, 2-oxoglutarate as amino group acceptor) [Inoue 1988, Kagamiyama 2000]; 0.56 mM for 2-oxoglutarate (pH 8.0, 25°C, substrate L-tryptophan) [Inoue 1988, Kagamiyama 2000]; 0.89 mM for L-phenylalanine (pH 8.0, 25°C) [Inoue 1988]; 1 mM for 2-oxoglutarate (pH 8.0, 25°C, substrate L-methionine) [Inoue 1988, Kagamiyama 2000]; 1.7 mM for 2-oxoglutarate (pH 8.0, 25°C, substrate L-valine) [Inoue 1988, Kagamiyama 2000]; 2.2 mM for L-leucine (pH 8.0, 25°C) [Inoue 1988]; 2.4 mM for 2-oxoglutarate (pH 8.0, 25°C, substrate L-isoleucine) [Inoue 1988, Kagamiyama 2000]; 2.7 mM for L-valine (pH 8.0, 25°C) [Inoue 1988]; 6.6 mM for 2-oxoglutarate (pH 8.0, 25°C, substrate L-leucine) [Inoue 1988, Kagamiyama 2000]; 7 mM for L-tyrosine (pH 8.0, 25°C, 2-oxoglutarate as amino group acceptor) [Inoue 1988, Kagamiyama 2000]; 19 mM for L-methionine (pH 8.0, 25°C, 2-oxoglutarate as amino group acceptor) [Inoue 1988, Kagamiyama 2000]; 72 mM for L-tryptophan (pH 8.0, 25°C, 2-oxoglutarate as amino group acceptor) [Inoue 1988, Kagamiyama 2000]; 0.89 mM for L-phenylalanine (pH 8.0, 25°C, 2-oxoglutarate as amino group acceptor) [Kagamiyama 2000]; 2.2 mM for L-leucine (pH 8.0, 25°C, 2-oxoglutarate as amino group acceptor) [Kagamiyama 2000]; 2.7 mM for L-isoleucine (pH 8.0, 25°C, 2-oxoglutarate as amino group acceptor) [Kagamiyama 2000]; 0.09 mM for trimethylpyruvate (pH 8.0, 37°C) [Hong 2010]; 0.42 mM for 4-methyl-2-oxovaleric acid (pH 8.0, 37°C) [Hong 2010]; 0.99 mM for 3-methyl-2-oxovaleric acid (pH 8.0, 37°C) [Hong 2010]; 1.64 mM for 3-methyl-2-oxobutyric acid (pH 8.0, 37°C) [Hong 2010]; 7.38 mM for 2-(3-hydroxy-1-adamantyl)-2-oxoethanoic acid (pH 8.0, 37°C) [Hong 2010]; 0.07 mM for 3-methyl-2-oxopentanoate (pH 8.0, 37°C) [Yu 2014]; 0.08 mM for 2-oxoisocaproate (pH 8.0, 37°C) [Yu 2014]; 0.08 mM for 4,4-dimethyl-2-oxopentanoate (pH 8.0, 37°C) [Yu 2014]
KM in Escherichia coli: 0.2 mM for 2-oxoisovalerate (pH 8.0, 37°C) [Yu 2014]; 0.22 mM for 2-Oxohexanoate (pH 8.0, 37°C) [Yu 2014]; 0.6 mM for 2-oxovalerate (pH 8.0, 37°C) [Yu 2014]; 20.9 mM for L-glutamate (cosubstrate 4,4-dimethyl-2-oxopentanoate, pH 8.0, 37°C) [Yu 2014]; 21.8 mM for L-glutamate (cosubstrate 2-oxoisocaproate, pH 8.0, 37°C) [Yu 2014]; 26.5 mM for L-glutamate (cosubstrate 2-oxohexanoate, pH 8.0, 37°C) [Yu 2014]; 0.42 mM for L-leucine (pH 8.0, 25°C) [Bezsudnova 2017]; 2.6 mM for 2-oxoglutarate (pH 8.0, 25°C) [Bezsudnova 2017]
kcat in Escherichia coli: 2.2 s-1 for L-tyrosine (pH 8.0, 25°C) [Kagamiyama 2000]; 2.9 s-1 for L-phenylalanine (pH 8.0, 25°C) [Kagamiyama 2000]; 3.7 s-1 for L-tryptophan (pH 8.0, 25°C) [Kagamiyama 2000]; 17 s-1 for L-methionine (pH 8.0, 25°C) [Kagamiyama 2000]; 19 s-1 for L-valine (pH 8.0, 25°C) [Kagamiyama 2000]; 48 s-1 for L-isoleucine (pH 8.0, 25°C) [Kagamiyama 2000, Bezsudnova 2017]; 78 s-1 for L-leucine (pH 8.0, 25°C) [Kagamiyama 2000]; 2.2 s-1 for trimethylpyruvate (pH 8.0, 37°C) [Hong 2010]; 4.11 s-1 for 2-(3-hydroxy-1-adamantyl)-2-oxoethanoic acid (pH 8.0, 37°C) [Hong 2010]; 6.61 s-1 for 4-methyl-2-oxovaleric acid (pH 8.0, 37°C) [Hong 2010]; 13.75 s-1 for 3-methyl-2-oxovaleric acid (pH 8.0, 37°C) [Hong 2010]; 16.84 s-1 for 3-methyl-2-oxobutyric acid (pH 8.0, 37°C) [Hong 2010]; 10.5 s-1 for 2-oxoisovalerate (pH 8.0, 37°C) [Yu 2014]; 12.4 s-1 for 4,4-dimethyl-2-oxopentanoate (pH 8.0, 37°C) [Yu 2014]; 23 s-1 for 3-methyl-2-oxopentanoate (pH 8.0, 37°C) [Yu 2014]; 23.1 s-1 for 2-Oxohexanoate (pH 8.0, 37°C) [Yu 2014]; 24.7 s-1 for 2-oxoisocaproate (pH 8.0, 37°C) [Yu 2014]; 25.9 s-1 for 2-oxovalerate (pH 8.0, 37°C) [Yu 2014]; 0.07 s-1 for 3-methyl-2-oxopentanoate (pH 8.0, 25°C) [Bezsudnova 2017]; 0.08 s-1 for 4-methyl-2-oxopentanoate (pH 8.0, 25°C) [Bezsudnova 2017]; 0.08 s-1 for 4,4-dimethyl-2-oxovalerate (pH 8.0, 25°C) [Bezsudnova 2017]; 0.15 s-1 for trimethylpyruvate (pH 8.0, 25°C) [Bezsudnova 2017]; 0.2 s-1 for 3-methyl-2-oxobutanoate (pH 8.0, 25°C) [Bezsudnova 2017]; 0.22 s-1 for 2-Oxohexanoate (pH 8.0, 25°C) [Bezsudnova 2017]; 0.6 s-1 for 2-oxovalerate (pH 8.0, 25°C) [Bezsudnova 2017]; 3.37 s-1 for 2-oxobutyrate (pH 8.0, 25°C) [Bezsudnova 2017]; 48 s-1 for L-leucine (pH 8.0, 25°C) [Bezsudnova 2017]; 56 s-1 for pyruvate (pH 8.0, 25°C) [Bezsudnova 2017]
kcat/KM in Escherichia coli: 0.56 mM-1 s-1 for 2-(3-hydroxy-1-adamantyl)-2-oxoethanoic acid (pH 8.0, 37°C) [Hong 2010]; 10.27 mM-1 s-1 for 3-methyl-2-oxobutyric acid (pH 8.0, 37°C) [Hong 2010]; 13.89 mM-1 s-1 for 3-methyl-2-oxovaleric acid (pH 8.0, 37°C) [Hong 2010]; 15.74 mM-1 s-1 for 4-methyl-2-oxovaleric acid (pH 8.0, 37°C) [Hong 2010]; 24.44 mM-1 s-1 for trimethylpyruvate (pH 8.0, 37°C) [Hong 2010]; 43.2 mM-1 s-1 for 2-oxovalerate (pH 8.0, 37°C) [Yu 2014]; 52.5 mM-1 s-1 for 2-oxoisovalerate (pH 8.0, 37°C) [Yu 2014]; 105 mM-1 s-1 for 2-Oxohexanoate (pH 8.0, 37°C) [Yu 2014]; 155 mM-1 s-1 for 4,4-dimethyl-2-oxopentanoate (pH 8.0, 37°C) [Yu 2014]; 309 mM-1 s-1 for 2-oxoisocaproate (pH 8.0, 37°C) [Yu 2014]; 329 mM-1 s-1 for 3-methyl-2-oxopentanoate (pH 8.0, 37°C) [Yu 2014]
Specific activity in Escherichia coli: 15.9 µmol/min/mg (substrate L-valine + 2-oxoglutarate) [Lee-Peng 1979]; 27.3 µmol/min/mg (substrate L-isoleucine + 2-oxoglutarate) [Lee-Peng 1979]; 23.9 µmol/min/mg [Inoue 1988]; final preparation, specific activity 23.9 U/mg [Kagamiyama 2000]; 23.9 µmol/min/mg (pH 8.0, 25°C, substrate L-leucine) [Bezsudnova 2017]
Function in Escherichia coli: evolution (branched-chain amino acid aminotransferases (BCATs) differ from other (S)-selective transaminases (TAs) in 3D-structure and organization of the PLP-binding domain. Unlike other (S)-selective TAs, BCATs belong to the PLP fold type IV and are characterized by the proton transfer on the re-face of PLP, in contrast to the si-specificity of proton transfer in fold type I (S)-selective TAs. Moreover, BCATs are the only (S)-selective enzymes within fold type IV TAs. Dual substrate recognition in BCATs is implemented via the lock and key mechanism without side-chain rearrangements of the active site residues. Another feature of the active site organization in BCATs is the binding of the substrate alpha-COOH group on the P-side of the active site near the PLP phosphate group. Close localization of two charged groups seems to increase the effectiveness of external aldimine formation in BCAT catalysis) [Bezsudnova 2017]; metabolism (BCAT are the key enzymes of BCAA metabolism in all organisms) [Bezsudnova 2017]; structure-function analysis and substrate specificity, comparisons, overview [Bezsudnova 2017]; physiological function (branched-chain amino acid aminotransferases (BCATs) catalyze reversible stereoselective transamination of branched-chain amino acids (BCAAs) L-leucine, L-isoleucine, and L-valine. The catalysis proceeds through the ping-pong mechanism with the assistance of the cofactor pyridoxal 5'-phosphate (PLP)) [Bezsudnova 2017]
Localisation in Escherichia coli: cytoplasm [Weinhandl 2016]
Variants in Escherichia coli: Pichia pastoris strain CBS7435 MutS is used as parent strain for BCAT expressions. The improved BCAT secretion by OCH1 knockout in Pichia pastoris, provides a good system for efficient chiral amine production. Method improvement leads to increase of the extracellular BCAT production, but also to achieve a more homogenous product in terms of glycosylation, identification of a deletion strain that counteracts typical cell clustering in the Pichia pastoris DELTAoch1 strain. The knockout of the locus OCH1, strain FWK3, leads to a more homogenous glycosylation: more Man8 than Man10 N-glycans are added during the mannosylation process, facilitating for example the handling for downstream processes, since hypermannosylation and non homogenous glycosylation can be largely avoided [Weinhandl 2016]
Subunits in Escherichia coli: hexamer [Monnier 1976]; hexamer (6 * 31500, SDS-PAGE) [Lee-Peng 1979]; hexamer (6 * 34000, SDS-PAGE) [Inoue 1988]; hexamer (6 * 33960) [Kagamiyama 2000]; hexamer (6 * 31500, trimer of dimers) [Okada 2001]; x * 36500, SDS-PAGE [Seo 2011]; x * 35000, SDS-PAGE [Yu 2014]; homohexamer (6 * 34000, SDS-PAGE) [Bezsudnova 2017]
Molecular weight in Escherichia coli: 180000 Da (gel filtration) [Monnier 1976]; 31500 Da (6 * 31500, SDS-PAGE) [Lee-Peng 1979]; 182300 Da (sedimentation equilibrium centrifugation) [Lee-Peng 1979]; 185000 Da (gel filtration) [Lee-Peng 1979]; 34000 Da (6 * 34000, SDS-PAGE) [Inoue 1988]; 195000 Da (gel filtration combined with angle laser light scattering technique) [Inoue 1988]; 197000 Da (sedimentation equilibrium) [Inoue 1988]; 33960 Da (6 * 33960) [Kagamiyama 2000]; 31500 Da (6 * 31500, trimer of dimers) [Okada 2001]; 36500 Da (x * 36500, SDS-PAGE) [Seo 2011]; 35000 Da (x * 35000, SDS-PAGE) [Yu 2014]
pH optimum in Escherichia coli: 7.5 [Hong 2010]; 8 (assay at) [Bezsudnova 2017]; 5.5 (assay at) [Weinhandl 2016]
pH range in Escherichia coli: 4.6-9 [Monnier 1976]; 6-9 (58% activity at pH 6.0, 78% activity at pH 9.0) [Hong 2010]
Temperature optimum in Escherichia coli: 25 °C (assay at) [Bezsudnova 2017]; 30 °C (assay at) [Weinhandl 2016]
pH stability in Escherichia coli: 4.6-9 (almost insensitive to the pH of the medium) [Monnier 1976]; 5-10 (stable within 10 min) [Inoue 1988]; 6.5-9 (stable for 24 h at 25°) [Inoue 1988]
Crystal structure in Escherichia coli: crystallized in 2 crystal systems, monoclinic by sitting drop crystallization and tetragonal by hanging drop, monoclinic space group C2, a=93.9, b=143.6, c=143.9 and beta=134.3°, tetragonal space group P422 or P4(1)22 and cell dimensions of a=b=101 A and c=249 A [Kamitori 1989]; space group C222(1) [Okada 2001]; space group C2 [Goto 2003]; molecular modelling of substrate binding. The inner side of the active site pocket binds the hydrophobic side chain and the alpha-carboxylate group of the substrates [Yu 2014]
Cloning in Escherichia coli: K-12 strain carries the ilvE gene both on the host chromosome and on a plasmid [Lee-Peng 1979]; ilvE gene of Escherichia coli is inserted into the region downstream of the tac-promotor, enzyme overproduced by about a 100fold in Escherichia coli W3110 [Inoue 1988]; cloning of ilv gene, Escherichia coli AB2227 transformed [Kagamiyama 2000]; His-tagged protein expressed in Escherichia coli BL21 [Seo 2011, Hong 2010]; gene BCAT, recombinant expression in a Pichia pastoris strains (DELTAcwp1, DELTAscw10 resulting in deletio of cell wall proteins) OCH1 knockout strain FWK3, the recombinant Escherichia coli enzyme is secreted. Method development and optimization, detailed overview [Weinhandl 2016]
Purification in Escherichia coli: recombinant enzyme [Inoue 1988, Kagamiyama 2000]; immobilized metal ion affinity chromatography (Ni2+) [Seo 2011, Hong 2010]
Application in Escherichia coli: analysis (development of a coupled assay, employing (R)-hydroxyglutarate dehydrogenase from Acidaminococcus fermentans as an auxiliary enzyme, to provide accurate and reliable kinetic constants) [Yu 2014]; synthesis (enzyme can be used for asymmetric synthesis of a range of non-natural amino acids such as L-norleucine, L-norvaline and L-neopentylglycine) [Yu 2014]
Names used in Escherichia coli: BcaT [Inoue 1988, Kamitori 1989, Kagamiyama 2000, Goto 2003, Bezsudnova 2017, Weinhandl 2016]; eBCAT [Okada 2001, Goto 2003, Bezsudnova 2017]; branched-chain aminotransferase [Seo 2012]; branched chain aminotransferase [Seo 2011, Hong 2010, Weinhandl 2016]; IlvE [Yu 2014, Bezsudnova 2017, Weinhandl 2016]; branched-chain amino acid aminotransferase [Bezsudnova 2017]

Protein in Rattus norvegicus: studied in [Ichihara 1966, Cooper 1985, Kido 1988, Korpela 1988, Hall 1993, Schadewaldt 1996, Hutson 1998, Conway 2000, Schadewaldt 2000, Torres 2001, Cooper 2002, Goto 2003, Castellano 2006, Garcia-Espinosa 2007]; rat, strain Wistar [Aki 1968]; Sprague-Dawley [Wallin 1990]; cytosolic and mitochondrial enzyme [Sweatt 2004a]; cytosolic isoform [Sweatt 2004b]; mitochondrial isoform [Perez-Villasenor 2005]
Natural substrates and products in Rattus norvegicus: L-isoleucine + 2-oxoglutarate <=> 3-methyl-2-oxopentanoate + L-glutamate [Ichihara 1966, Aki 1968, Cooper 1985, Kido 1988, Wallin 1990, Hall 1993, Hutson 1998, Conway 2000, Torres 2001, Goto 2003]; L-leucine + 2-oxoglutarate <=> 4-methyl-2-oxopentanoate + L-glutamate [Ichihara 1966, Wallin 1990, Hall 1993, Schadewaldt 1996, Conway 2000, Torres 2001, Cooper 2002]; L-valine + 2-oxoglutarate <=> 3-methyl-2-oxobutanoate + L-glutamate [Ichihara 1966, Aki 1968, Kido 1988, Wallin 1990, Hall 1993, Hutson 1998, Conway 2000, Torres 2001, Goto 2003]; L-leucine + 2-oxoglutarate <=> 4-methyl-2-oxopentanoate + L-glutamate (sole transaminase in fetal rat liver) [Aki 1968]; specific for L-leucine, L-isoleucine or L-valine, no other amino acid would serve as an amino donor [Aki 1968]; L-leucine + 2-oxoglutarate -> 4-methyl-2-oxopentanoate + L-glutamate [Cooper 1985]; L-leucine + 2-oxoglutarate <=> 4-methyl-2-oxopentanoate + L-glutamate (first step in the metabolism of branched-chain amino acids) [Hutson 1998]; L-leucine + 2-oxoglutarate <=> 4-methyl-2-oxopentanoate + L-glutamate (key enzyme on the biosynthetic pathway of hydrophobic amino acids) [Goto 2003]
Substrates and products in Rattus norvegicus: L-norleucine + 2-oxoglutarate <=> 2-oxohexanoate + L-glutamate [Ichihara 1966, Hall 1993]; L-leucine is the best substrate for the heart enzyme [Ichihara 1966]; L-leucine + 2-oxoglutarate <=> 4-methyl-2-oxopentanoate + L-glutamate [Aki 1968, Cooper 1985, Kido 1988, Hutson 1998, Schadewaldt 2000, Goto 2003]; L-methionine + 2-oxoglutarate <=> 4-methylsulfanyl-2-oxobutanoate + L-glutamate [Cooper 1985]; L-valine + 2-oxoglutarate <=> 3-methyl-2-oxobutanoate + L-glutamate [Cooper 1985]; L-valine + 2-oxoglutarate <=> 2-oxoisopentanoate + L-glutamate [Kido 1988]; L-allo-isoleucine + 2-oxoglutarate <=> 3-methyl-2-oxopentanoate + L-glutamate [Hall 1993]; L-glutamate + 2-oxoglutarate <=> 2-oxoglutarate + L-glutamate [Hall 1993]; L-leucine + 2-oxo-3-methiobutyrate <=> 2-oxoisohexanoate + L-methionine [Hall 1993]; L-leucine + 2-oxo-butyrate <=> 2-oxoisohexanoate + 2-aminobutyrate [Hall 1993]; L-leucine + 2-oxo-hexanoate <=> 2-oxoisohexanoate + 2-aminohexanoate [Hall 1993]; L-leucine + 2-oxo-pentanoate <=> 2-oxoisohexanoate + 2-aminopentanoate [Hall 1993]; L-leucine + 2-oxoisohexanoate <=> 2-oxoisohexanoate + L-leucine [Hall 1993]; L-leucine + 2-oxoisopentanoate <=> 2-oxoisohexanoate + L-valine [Hall 1993]; L-leucine + DL-2-oxo-3-methylpentanoate <=> 2-oxoisohexanoate + L-isoleucine [Hall 1993]; L-leucine + phenylpyruvate <=> 2-oxoisohexanoate + L-phenylalanine (2-oxo-isohexanoic acid 100%, BCATm relative rate 4%, BCATc 6%) [Hall 1993]; L-leucine + pyruvate <=> 2-oxoisohexanoate + L-alanine (2-oxo-isohexanoic acid 100%, BCATm and BCATc, relative rate 6%) [Hall 1993]; L-methionine + 2-oxoglutarate <=> 4-methylsulfanyl-2-oxobutanoate + L-glutamate (transaminated extremely poorly) [Hall 1993]; L-norvaline + 2-oxoglutarate <=> 2-oxopentanoate + L-glutamate [Hall 1993]; L-threo-isoleucine + 2-oxoglutarate <=> 3-methyl-2-oxopentanoate + L-glutamate [Hall 1993]; only little or no activity with L-tryptophan, L-phenylalanine, L-glutamine, L-alanine and L-aspartate, KIC, KIV, DL-2oxo-3-methylpentanoate, 2-oxoglutarate, 2-oxohexanoate, 2-oxopentanoate, 2-oxobutyrate, 2-oxo-3-methiobutyrate, pyruvate or phenylpyruvate are acceptors [Hall 1993]; L-leucine + 4-methyl-2-oxopentanoate <=> 4-methyl-2-oxopentanoate + L-leucine [Schadewaldt 1996, Schadewaldt 2000]; L-leucine + 3-methyl-2-oxobutanoate -> 4-methyl-2-oxopentanoate + L-valine [Schadewaldt 2000]; L-leucine + 3-methyl-2-oxopentanoate <=> 4-methyl-2-oxopentanoate + L-isoleucine [Schadewaldt 2000]
Substrates and products in Rattus norvegicus: L-isoleucine + 2-oxoglutarate -> 3-methyl-2-oxopentanoate + L-glutamate [Perez-Villasenor 2005, Castellano 2006]; L-leucine + 2-oxoglutarate -> 2-oxoisohexanoate + L-glutamate [Perez-Villasenor 2005]; L-valine + 2-oxoglutarate -> 2-oxoisopentanoate + L-glutamate [Perez-Villasenor 2005]; L-leucine + 2-oxoglutarate -> 4-methyl-2-oxopentanoate + L-glutamate [Castellano 2006]; L-valine + 2-oxoglutarate -> 3-methyl-2-oxobutanoate + L-glutamate [Castellano 2006]
Cofactors in Rattus norvegicus: pyridoxal 5'-phosphate [Ichihara 1966, Korpela 1988, Goto 2003]; pyridoxal 5'-phosphate (Km 0.025 mM) [Aki 1968]
Activators (+) in Rattus norvegicus: 2-mercaptoethanol [Aki 1968]
Inhibitors (-) in Rattus norvegicus: p-chloromercuribenzoate [Ichihara 1966, Hall 1993]; hydrazine [Kido 1988]; hydroxylamine [Kido 1988]; no inhibition with isonicotinic acid hydrazide or KCN [Kido 1988]; p-chloromercuribenzoate (5 mM, complete inhibition) [Kido 1988]; Aminooxyacetate [Hall 1993]; diethyldicarbonate [Hall 1993]; Mersalyl [Hall 1993]; N-ethylmaleimide [Hall 1993]; 4-methyl-2-oxopentanoate [Schadewaldt 1996]; gabapentin (structural analogue of leucine, competitive inhibitor of BCATc, does not inhibit BCATm) [Hutson 1998]
Ki in Rattus norvegicus: 2.1 mM for 4-methyl-2-oxopentanoate (pH 8.3, 25°C) [Schadewaldt 1996]
KM in Rattus norvegicus: 0.75 mM for L-leucine (pH 8.2, 37°C) [Aki 1968]; 0.84 mM for L-isoleucine (pH 8.2, 37°C) [Aki 1968]; 1 mM for 2-oxoglutarate (pH 8.2, 37°C) [Aki 1968]; 4.3 mM for L-valine (pH 8.2, 37°C) [Aki 1968]; 4 mM for 2-oxoglutarate (pH 8.0, 37°C, leucine as amino group donor) [Kido 1988]; 11.1 mM for L-leucine (pH 8.0, 37°C) [Kido 1988]; 12.5 mM for 2-oxoglutarate (pH 8.0, 37°C, valine as amino group donor) [Kido 1988]; 14.2 mM for 2-oxoglutarate (pH 8.0, 37°C, isoleucine as amino group donor) [Kido 1988]; 22.2 mM for L-isoleucine (pH 8.0, 37°C) [Kido 1988]; 143 mM for L-valine (pH 8.0, 37°C, 2-oxoglutarate as amino group acceptor) [Kido 1988]; 0.07 mM for (R,S)-3-methyl-2-oxopentanoate (pH 8.3, 25°C) [Schadewaldt 1996, Schadewaldt 2000]; 0.11 mM for 3-methyl-2-oxobutanoate (pH 8.3, 25°C) [Schadewaldt 1996, Schadewaldt 2000]; 0.14 mM for 4-methyl-2-oxopentanoate (pH 8.3, 25°C) [Schadewaldt 1996, Schadewaldt 2000]; 2.45 mM for L-glutamate (pH 8.3, 25°C, (R,S)-3-methyl-2-oxopentanoate as amino group acceptor) [Schadewaldt 1996]; 3.6 mM for L-glutamate (pH 8.3, 25°C, 3-methyl-2-oxobutanoate as amino group acceptor) [Schadewaldt 1996]; 6.65 mM for L-glutamate (pH 8.3, 25°C, 4-methyl-2-oxopentanoate as amino group acceptor) [Schadewaldt 1996]; 0.3 mM for L-leucine (pH 8.4, 25°C, 2-oxoglutarate as amino group acceptor) [Schadewaldt 2000]; 0.68 mM for 2-oxoglutarate (pH 8.4, 25°C, L-leucine as amino group donor) [Schadewaldt 2000]; 1 mM for L-leucine (mitochondria of AS-30D cell, pH 7.8, 37°C) [Perez-Villasenor 2005]; 1.3 mM for L-isoleucine (mitochondria of AS-30D cell, pH 7.8, 37°C) [Perez-Villasenor 2005]; 2.1 mM for L-valine (mitochondria of AS-30D cell, pH 7.8, 37°C) [Perez-Villasenor 2005]
Specific activity in Rattus norvegicus: 0.01855 µmol/min/mg [Aki 1968]; 21.8 µmol/min/mg [Kido 1988]; 66 µmol/min/mg [Wallin 1990]; 98.33 µmol/min/mg [Hall 1993]; 0.65 µmol/min/mg [Torres 2001]; 7 µmol/min/mg (regenerating liver, pH 7.8, 37°C) [Perez-Villasenor 2005]; 18.6 µmol/min/mg (mitochondria of AS-30D cell, pH 7.8, 37°C) [Perez-Villasenor 2005]
Localisation in Rattus norvegicus: cytoplasm [Ichihara 1966, Aki 1968, Cooper 1985, Torres 2001]; microsome [Ichihara 1966, Aki 1968]; mitochondrion [Ichihara 1966, Korpela 1988, Wallin 1990, Hall 1993, Hutson 1998, Conway 2000, Schadewaldt 2000, Torres 2001, Cooper 2002]; mitochondrion (mainly located in the cytoplasm) [Aki 1968]; nucleus [Aki 1968, Torres 2001]; cytosol [Korpela 1988, Hall 1993, Hutson 1998, Conway 2000, Cooper 2002, Castellano 2006, Garcia-Espinosa 2007]; axon (granule cells of the cerebellar cortex and dentate gyrus) [Sweatt 2004b]; cell body (of Purkinje cells and hippocampal pyramidal basket cells) [Sweatt 2004b]; nerve terminal (granule cells of the cerebellar cortex and dentate gyrus) [Sweatt 2004b]
Source tissue in Rattus norvegicus: heart (heart muscle) [Ichihara 1966]; kidney [Ichihara 1966, Hall 1993, Torres 2001, Cooper 2002]; liver (only slight activity) [Ichihara 1966, Korpela 1988]; skeletal muscle [Ichihara 1966, Cooper 1985, Kido 1988, Korpela 1988, Torres 2001]; liver [Aki 1968, Cooper 1985]; brain [Cooper 1985, Hall 1993, Hutson 1998, Schadewaldt 2000, Torres 2001, Cooper 2002, Castellano 2006, Garcia-Espinosa 2007]; heart [Cooper 1985, Korpela 1988, Wallin 1990, Hall 1993, Schadewaldt 1996, Schadewaldt 2000, Torres 2001, Cooper 2002]; ovary [Cooper 1985, Hall 1993, Hutson 1998, Schadewaldt 2000, Torres 2001]; placenta [Cooper 1985, Hall 1993, Hutson 1998, Schadewaldt 2000, Torres 2001]; pancreas [Kido 1988, Korpela 1988, Hall 1993, Torres 2001]; stomach [Korpela 1988, Torres 2001]; astrocyte [Hall 1993, Hutson 1998]; hepatocyte [Hall 1993, Torres 2001]; liver (negligible activity in adult, high activity in fetal liver) [Hall 1993, Torres 2001, Cooper 2002]; muscle (mixed) [Hall 1993]; neuron [Hutson 1998]; skin [Schadewaldt 2000, Torres 2001]; blood [Torres 2001]; gut (mitochondrial isoform, secretory epithelia throughout digestive tract, cytosolic isoform, autonomic innervation of digestive tract) [Sweatt 2004a]; kidney (mitochondrial isoform, secretory cells of) [Sweatt 2004a]; no overlap in distribution of mitochndrial and cytosolic isoform, mitochondrial isoform is not found in liver [Sweatt 2004a]; muscle (mitochondrial isoform, myofibrils) [Sweatt 2004a]; nerve (cytosolic isoform, axons of sciatic nerve) [Sweatt 2004a]; pancreas (mitochondrial isoform, secretory cells of) [Sweatt 2004a]; stomach (mitochondrial isoform) [Sweatt 2004a]; testis (mitochondrial isoform, secretory cells of) [Sweatt 2004a]; uterus (mitochondrial isoform, secretory cells of) [Sweatt 2004a]; cerebellum (neurons of adult animal) [Sweatt 2004b]; hippocampus (neurons of adult animal, strong expression in the mossy fiber pathway of hippocampal formation) [Sweatt 2004b]; AS-30D cell (hepatoma cell, expresses only mitochondrial isoform) [Perez-Villasenor 2005]; liver (regenerating liver after partial hepatectomy, enzyme activity between day 3 and 6) [Perez-Villasenor 2005]; basal ganglion [Garcia-Espinosa 2007]; brain stem [Garcia-Espinosa 2007]; cerebellum [Garcia-Espinosa 2007]; dorsal root ganglion [Garcia-Espinosa 2007]; hippocampus [Garcia-Espinosa 2007]; hypothalamus [Garcia-Espinosa 2007]; midbrain [Garcia-Espinosa 2007]; spinal cord [Garcia-Espinosa 2007]
Post-translational modification in Rattus norvegicus: enzyme activity is associated with an immunoreactive band of 41000 Da, and an immunoreactive band of 43000 Da corresponds to inactive enzyme [Perez-Villasenor 2005]
Subunits in Rattus norvegicus: dimer (2 * 35000, SDS-PAGE) [Kido 1988]; dimer [Korpela 1988]; monomer (1 * 43000, SDS-PAGE) [Wallin 1990]; monomer (1 * 47000, BCATm, SDS-PAGE) [Hall 1993]; monomer (1 * 41000, BCATc, SDS-PAGE) [Hall 1993]; x * 41000, SDS-PAGE [Perez-Villasenor 2005]
Molecular weight in Rattus norvegicus: 35000 Da (2 * 35000, SDS-PAGE) [Kido 1988]; 68000 Da (gel filtration) [Kido 1988]; 79000 Da (sucrose density gradient centrifugation) [Kido 1988]; 43000 Da (1 * 43000, SDS-PAGE) [Wallin 1990]; 50000 Da (gel filtration) [Wallin 1990]; 41000 Da (1 * 41000, BCATc, SDS-PAGE) [Hall 1993]; 47000 Da (1 * 47000, BCATm, SDS-PAGE) [Hall 1993]; 91000 Da (BCATc, gel filtration) [Hall 1993]; 41000 Da (fetal liver nuclei, Western blot analysis) [Torres 2001]; 41200 Da (predicted from amino acid sequence) [Torres 2001]; 43000 Da (fetal liver supernatant, Western blot analysis) [Torres 2001]; 41000 Da (x * 41000, SDS-PAGE) [Perez-Villasenor 2005]
pH optimum in Rattus norvegicus: 8.2 [Aki 1968, Schadewaldt 1996]; 7.5-8 [Kido 1988]
pH range in Rattus norvegicus: 7-9 [Schadewaldt 1996]
Thermal stability in Rattus norvegicus: 50-65 °C (labile to heat, activity is completely lost by heating at 65°C for 1 min, about 30% is lost within 1 min at 50°C and about 70% within 10 min) [Kido 1988]
Stability in Rattus norvegicus: 2-mercaptoethanol protects against inactivation by sulfhydryl reagents [Kido 1988]; not stable to freezing without addition of dithiothreitol [Wallin 1990]

References:
[Rudman 1953] Rudman, D.; Meister, A. Transamination in Escherichia coli (1953), J. Biol. Chem., 200, 591-604.
[Ichihara 1966] Ichihara, A.; Koyama, E. Transaminase of branched chain amino acids. I. Branched chain amino acids-alpha-ketoglutarate transaminase (1966), J. Biochem., 59, 160-169.
[Aki 1968] Aki, K.; Ogawa, K.; Ichihara, A. Transaminases of branched chain amino acids. IV. Purification and properties of two enzymes from rat liver (1968), Biochim. Biophys. Acta, 159, 276-284.
[Monnier 1976] Monnier, N.; Montmitonnet, A.; Chesne, S.; Pelmont, J. Transaminase B from Escherichia coli. I.-Purification and first properties (1976), Biochimie, 58, 663-675.
[Lee-Peng 1979] Lee-Peng, F.C.; Hermodson, M.A.; Kohlhaw, G.B. Transaminase B from Escherichia coli: quaternary structure, amino-terminal sequence, substrate specificity, and absence of a separate valine-alpha-ketoglutarate activity (1979), J. Bacteriol., 139, 339-345.
[Cooper 1985] Cooper, A.J.L. Glutamate-branched-chain amino acid transaminase (1985), Methods Enzymol., 113, 71-73.
[Inoue 1988] Inoue, K.; Kuramitsu, S.; Aki, K.; Watanabe, Y.; Takagi, T.; Nishigai, M.; Ikai, A.; Kagamiyama, H. Branched-chain amino acid aminotransferase of Escherichia coli: overproduction and properties (1988), J. Biochem., 104, 777-784.
[Kido 1988] Kido, R. Pancreatic branched-chain-amino-acid aminotransferase (1988), Methods Enzymol., 166, 275-281.
[Korpela 1988] Korpela, T.K. Purification of branched-chain-amino-acid aminotransferase from pig heart (1988), Methods Enzymol., 166, 269-274.
[Kamitori 1989] Kamitori, S.; Odagaki, Y.; Inoue, K.; Kuramitsu, S.; Kagamiyama, H.; Matsuura, Y.; Higuchi, T. Crystallization and preliminary X-ray characterization of branched-chain amino acid aminotransferase from Escherichia coli (1989), J. Biochem., 105, 671-672.
[Wallin 1990] Wallin, R.; Hall, T.R.; Hutson, S.M. Purification of branched chain aminotransferase from rat heart mitochondria (1990), J. Biol. Chem., 265, 6019-6024.
[Hall 1993] Hall, T.R.; Wallin, R.; Reinhart, G.D.; Hutson, S.M. Branched chain aminotransferase isoenzymes. Purification and characterization of the rat brain isoenzyme (1993), J. Biol. Chem., 268, 3092-3098.
[Schadewaldt 1996] Schadewaldt, P.; Adelmeyer, F. Coupled enzymatic assay for estimation of branched-chain L-amino acid aminotransferase activity with 2-Oxo acid substrates (1996), Anal. Biochem., 238, 65-71.
[Hutson 1998] Hutson, S.M.; Berkich, D.; Drown, P.; Xu, B.; Aschner, M.; LaNoue, K.F. Role of branched-chain aminotransferase isoenzymes and gabapentin in neurotransmitter metabolism (1998), J. Neurochem., 71, 863-874.
[Conway 2000] Conway, M.E.; Hutson, S.M. Mammalian branched-chain aminotransferases (2000), Methods Enzymol., 324, 355-365.
[Kagamiyama 2000] Kagamiyama, H.; Hayashi, H. Branched-chain amino-acid aminotransferase of Escherichia coli (2000), Methods Enzymol., 324, 103-113.
[Schadewaldt 2000] Schadewaldt, P. Determination of branched-chain L-amino-acid aminotransferase activity (2000), Methods Enzymol., 324, 23-32.
[Okada 2001] Okada, K.; Hirotsu, K.; Hayashi, H.; Kagamiyama, H. Structures of Escherichia coli branched-chain amino acid aminotransferase and its complexes with 4-methylvalerate and 2-methylleucine: Induced fit and substrate recognition of the enzyme (2001), Biochemistry, 40, 7453-7463.
[Torres 2001] Torres, N.; Vargas, C.; Hernandez-Pando, R.; Orozco, H.; Hutson, S.M.; Tovar, A.R. Ontogeny and subcellular localization of rat liver mitochondrial branched chain amino-acid aminotransferase (2001), Eur. J. Biochem., 268, 6132-6139.
[Cooper 2002] Cooper, A.J.; Conway, M.; Hutson, S.M. A continuous 96-well plate spectrophotometric assay for branched-chain amino acid aminotransferases (2002), Anal. Biochem., 308, 100-105.
[Goto 2003] Goto, M.; Miyahara, I.; Hayashi, H.; Kagamiyama, H.; Hirotsu, K. Crystal structures of branched-chain amino acid aminotransferase complexed with glutamate and glutarate: True reaction intermediate and double substrate recognition of the enzyme (2003), Biochemistry, 42, 3725-3733.
[Sweatt 2004a] Sweatt, A.J.; Wood, M.; Suryawan, A.; Wallin, R.; Willingham, M.C.; Hutson, S.M. Branched-chain amino acid catabolism: unique segregation of pathway enzymes in organ systems and peripheral nerves (2004), Am. J. Physiol., 286, E64-76.
[Sweatt 2004b] Sweatt, A.J.; Garcia-Espinosa, M.A.; Wallin, R.; Hutson, S.M. Branched-chain amino acids and neurotransmitter metabolism: expression of cytosolic branched-chain aminotransferase (BCATc) in the cerebellum and hippocampus (2004), J. Comp. Neurol., 477, 360-370.
[Perez-Villasenor 2005] Perez-Villasenor, G.; Tovar, A.R.; Moranchel, A.H.; Hernandez-Pando, R.; Hutson, S.M.; Torres, N. Mitochondrial branched chain aminotransferase gene expression in AS-30D hepatoma rat cells and during liver regeneration after partial hepatectomy in rat (2005), Life Sci., 78, 334-339.
[Castellano 2006] Castellano, S.; Macchi, F.; Scali, M.; Huang, J.Z.; Bozzi, Y. Cytosolic branched chain aminotransferase (BCATc) mRNA is up-regulated in restricted brain areas of BDNF transgenic mice (2006), Brain Res., 1108, 12-18.
[Garcia-Espinosa 2007] Garcia-Espinosa, M.A.; Wallin, R.; Hutson, S.M.; Sweatt, A.J. Widespread neuronal expression of branched-chain aminotransferase in the CNS: implications for leucine/glutamate metabolism and for signaling by amino acids (2007), J. Neurochem., 100, 1458-1468.
[Seo 2012] Seo, Y.; Kim, A.; Bea, H.; Lee, S.; Yun, H. Asymmetric synthesis of L-6-hydroxynorleucine from 2-keto-6-hydroxyhexanoic acid using a branched-chain aminotransferase (2012), Biocatal. Biotransform., 30, 171-176.
[Seo 2011] Seo, Y.M.; Yun, H. Enzymatic synthesis of L-tert-leucine with branched chain aminotransferase (2011), J. Microbiol. Biotechnol., 21, 1049-1052.
[Hong 2010] Hong, E.; Cha, M.; Yun, H.; Kim, B. Asymmetric synthesis of L-tert-leucine and L-3-hydroxyadamantylglycine using branched chain aminotransferase (2010), J. Mol. Catal. B, 66, 228-233.
[Yu 2014] Yu, X.; Wang, X.; Engel, P.C. The specificity and kinetic mechanism of branched-chain amino acid aminotransferase from Escherichiacoli studied with a new improved coupled assay procedure and the enzymes potential for biocatalysis (2014), FEBS J., 281, 391-400.
[Bezsudnova 2017] Bezsudnova, E.Y.; Boyko, K.M.; Popov, V.O. Properties of bacterial and archaeal branched-chain amino acid aminotransferases (2017), Biochemistry (Moscow), 82, 1572-1591 .
[Weinhandl 2016] Weinhandl, K.; Ballach, M.; Winkler, M.; Ahmad, M.; Glieder, A.; Birner-Gruenberger, R.; Fotheringham, I.; Escalettes, F.; Camattari, A. Pichia pastoris mutants as host strains for efficient secretion of recombinant branched chain aminotransferase (BCAT) (2016), J. Biotechnol., 235, 84-91 .